Lipid IV(A) biosynthesis in Bacteroides fragilis (strain ATCC 25285 / DSM 2151 / CCUG 4856 / JCM 11019 / LMG 10263 / NCTC 9343 / Onslow / VPI 2553 / EN-2)

Class: Glycolipid biosynthesis

Sub-pathway: lipid IV(A) from (3R)-3-hydroxytetradecanoyl-[acyl-carrier-protein] and UDP-N-acetyl-alpha-D-glucosamine
Step 6 of 6: Tetraacyldisaccharide 4'-kinase, gene lpxK (BF3273), UniProt Q5LAA4, EC 2.7.1.130
  a lipid A disaccharide + ATP = a lipid IVA + ADP + H(+) [RHEA:67840]
  Function: Transfers the gamma-phosphate of ATP to the 4'-position of a tetraacyldisaccharide 1-phosphate intermediate (termed DS-1-P) to form tetraacyldisaccharide 1,4'-bis-phosphate (lipid IVA).
  Evidence for the pathway: by sequence model
